Reaction: UDP (MNXM1102128) + H(+) (MNXM1) + glucosyl-glucosyl-galactosyl-glucosyl-inner core oligosaccharide lipid A (MNXM738097) = UDP-alpha-D-glucose (MNXM1364019) + glucosyl-galactosyl-glucosyl-inner core oligosaccharide lipid A (MNXM738094)
Mass and charge balanced.
Compounds:
- UDP (MNXM1102128; chebi:58223), C9H11N2O12P2, charge -3, SMILES O=C1C=CN([C@@H]2O[C@H](COP(=O)([O-])OP(=O)([O-])[O-])[C@@H](O)[C@H]2O)C(=O)N1
- H(+) (MNXM1; mnx:PROTON), H, charge 1, SMILES [H+]
- glucosyl-glucosyl-galactosyl-glucosyl-inner core oligosaccharide lipid A (MNXM738097; metacycM:CPD0-2259), C169H291N2O94P4, charge -11, SMILES CCCCCCCCCCCCCC(=O)O[C@H](CCCCCCCCCCC)CC(=O)O[C@@H]1[C@@H](NC(=O)C[C@@H](CCCCCCCCCCC)OC(=O)CCCCCCCCCCC)[C@H](OC[C@H]2O[C@H](OP(=O)([O-])[O-])[C@H](NC(=O)C[C@H](O)CCCCCCCCCCC)[C@@H](OC(=O)C[C@H](O)CCCCCCCCCCC)[C@@H]2O)O[C@H](CO[C@]2(C(=O)[O-])C[C@@H](O[C@]3(C(=O)[O-])C[C@@H](O[C@]4(C(=O)[O-])C[C@@H](O)[C@@H](O[C@@H]5O[C@@H](C)[C@H](O)[C@@H](O)[C@H]5O)[C@@H]([C@H](O)CO)O4)[C@@H](O)[C@@H]([C@H](O)CO)O3)[C@@H](O[C@H]3O[C@H]([C@H](O)CO)[C@@H](OP(=O)([O-])[O-])[C@H](O[C@@H]4O[C@H]([C@H](O)CO[C@H]5O[C@H]([C@@H](O)CO)[C@@H](O)[C@H](O)[C@@H]5O)[C@@H](OP(=O)([O-])[O-])[C@H](O[C@@H]5O[C@H](CO[C@@H]6O[C@H](CO)[C@H](O)[C@H](O)[C@H]6O)[C@@H](O)[C@H](O[C@@H]6O[C@H](CO)[C@@H](O)[C@H](O)[C@H]6O[C@@H]6O[C@H](CO)[C@@H](O)[C@H](O)[C@H]6O)[C@H]5O)[C@@H]4O)[C@@H]3O)[C@@H]([C@H](O)CO)O2)[C@H]1OP(=O)([O-])[O-]
- UDP-alpha-D-glucose (MNXM1364019; chebi:58885), C15H22N2O17P2, charge -2, SMILES O=C1C=CN([C@@H]2O[C@H](COP(=O)([O-])OP(=O)([O-])O[C@H]3O[C@H](CO)[C@@H](O)[C@H](O)[C@H]3O)[C@@H](O)[C@H]2O)C(=O)N1
- glucosyl-galactosyl-glucosyl-inner core oligosaccharide lipid A (MNXM738094; metacycM:CPD0-2261), C163H281N2O89P4, charge -11, SMILES CCCCCCCCCCCCCC(=O)O[C@H](CCCCCCCCCCC)CC(=O)O[C@@H]1[C@@H](NC(=O)C[C@@H](CCCCCCCCCCC)OC(=O)CCCCCCCCCCC)[C@H](OC[C@H]2O[C@H](OP(=O)([O-])[O-])[C@H](NC(=O)C[C@H](O)CCCCCCCCCCC)[C@@H](OC(=O)C[C@H](O)CCCCCCCCCCC)[C@@H]2O)O[C@H](CO[C@]2(C(=O)[O-])C[C@@H](O[C@]3(C(=O)[O-])C[C@@H](O[C@]4(C(=O)[O-])C[C@@H](O)[C@@H](O[C@@H]5O[C@@H](C)[C@H](O)[C@@H](O)[C@H]5O)[C@@H]([C@H](O)CO)O4)[C@@H](O)[C@@H]([C@H](O)CO)O3)[C@@H](O[C@H]3O[C@H]([C@H](O)CO)[C@@H](OP(=O)([O-])[O-])[C@H](O[C@@H]4O[C@H]([C@H](O)CO[C@H]5O[C@H]([C@@H](O)CO)[C@@H](O)[C@H](O)[C@@H]5O)[C@@H](OP(=O)([O-])[O-])[C@H](O[C@@H]5O[C@H](CO[C@@H]6O[C@H](CO)[C@H](O)[C@H](O)[C@H]6O)[C@@H](O)[C@H](O[C@@H]6O[C@H](CO)[C@@H](O)[C@H](O)[C@H]6O)[C@H]5O)[C@@H]4O)[C@@H]3O)[C@@H]([C@H](O)CO)O2)[C@H]1OP(=O)([O-])[O-]

The same reaction in each source database:
- ModelSEED: UDP-glucose + glucosyl-galactosyl-glucosyl-inner core oligosaccharide lipid A = UDP + glucosyl-glucosyl-galactosyl-glucosyl-inner core oligosaccharide lipid A

Names: glucosyltransferase III (LPS core synthesis); GLCTR3

Source identifiers: ModelSEED rxn08620
MetaNetX MNXR152177
